A compound

Properties:
Formula: C30H46N7O20P3S
Exact mass: 949.1731
Mol weight: 949.71

Reactions:
7-Carboxy-4-methyl-5-oxoheptanoyl-CoA + Acceptor <=> this compound + Reduced acceptor (R13484, EC 1.3.99.-)
this compound + H2O <=> 7-Carboxy-3-hydroxy-4-methyl-5-oxoheptanoyl-CoA (R13485, EC 4.2.1.-)

Pathways:
Steroid degradation (map00984)
Microbial metabolism in diverse environments (map01120)

The compound described above: (2E)-7-Carboxy-4-methyl-5-oxohept-2-enoyl-CoA
KEGG compound C23023

Cross-references:
PubChem: 507530382
